Reaction: ATP:cytidine 5'-diphosphoramidate 3'-phosphotransferase
KEGG reaction R12246

Equation
ATP + Cytidine 5'-diphosphoramidate <=> ADP + Cytidine 3'-phospho-5'-diphosphoramidate

Compounds
  ATP (C00002, C10H16N5O13P3)
  ADP (C00008, C10H15N5O10P2)
  Cytidine 5'-diphosphoramidate (C22031, C9H16N4O10P2)
  Cytidine 3'-phospho-5'-diphosphoramidate (C22032, C9H17N4O13P3)

Substrate-product pairs
  ATP / ADP (RC00002)
  Cytidine 5'-diphosphoramidate / Cytidine 3'-phospho-5'-diphosphoramidate (RC00078)

Enzymes
  cytidine diphosphoramidate kinase (EC 2.7.1.224)

Orthologs
  cytidine diphosphoramidate kinase (K23148)
